MNXR199298: reaction in the MetaNetX namespace

Reaction: precondylocarpine acetate (MNXM746842) = dihydroprecondylocarpine acetate (MNXM746843)
Not balanced or not checked.
Compounds:
- precondylocarpine acetate (MNXM746842; chebi:142769), C23H27N2O4, charge 1, SMILES C/C=C1/C=[N+]2CCC3=C(NC4=C3C=CC=C4)[C@@](COC(C)=O)(C(=O)OC)[C@H]1CC2
- dihydroprecondylocarpine acetate (MNXM746843; chebi:142770), C23H29N2O4, charge 1, SMILES CCC1C=[N+]2CCC3=C(NC4=C3C=CC=C4)[C@@](COC(C)=O)(C(=O)OC)[C@H]1CC2

The same reaction in each source database:
- KEGG R13345: Precondylocarpine acetate <=> Dihydroprecondylocarpine acetate
